OptFlux repository model iAL1006: Fatty acid biosynthesis
Organism: an organism that the file does not name
8 reactions and 7 genes.

1. stearoyl-CoA 9-desaturase (r0826), EC 1.14.19.1
   palmitoyl-[acp]_C16H31OSR + O2_O2 + NADH_C21H29N7O14P2 => 2 H2O_H2O + hexadecenoyl-[acp]_C16H29OSR + NAD(+)_C21H27N7O14P2  (cytosol)
   Genes: Pc20g01400 or Pc13g14370

2. oleate delta-12 desaturase (r0827), EC 1.14.19.3
   O2_O2 + NADH_C21H29N7O14P2 + hexadecenoyl-[acp]_C16H29OSR => 2 H2O_H2O + hexadecadienoyl-[acp]_C16H27OSR + NAD(+)_C21H27N7O14P2  (cytosol)
   Genes: (Pc12g03490 or Pc13g13170) or Pc22g24730

3. biotin-carboxyl-carrier-protein:carbon-dioxide ligase (ADP-forming) (r0822), EC 6.3.4.14
   H2O_H2O + ATP_C10H16N5O13P3 + holo-[carboxylase]_C17H27N5O4SR2 + CO2_CO2 => carboxybiotin-carboxyl-carrier protein_C18H26N5O6SR2 + phosphate_H3O4P + ADP_C10H15N5O10P2  (cytosol)
   Genes: Pc13g03920

4. butanoyl-CoA:oxygen 2-oxidoreductase (r0821), EC 1.3.99.2
   FADH2_C27H35N9O15P2 + crotonoyl-CoA_C25H40N7O17P3S => FAD_C27H33N9O15P2 + butyryl-CoA_C25H42N7O17P3S  (mitochondria)
   Genes: Pc16g13490

5. stearoyl-CoA 9-desaturase (r0824), EC 1.14.19.1
   O2_O2 + NADH_C21H29N7O14P2 + heptadecanoyl-[acp]_C17H33OSR => 2 H2O_H2O + heptadecenoyl-[acp]_C17H31OSR + NAD(+)_C21H27N7O14P2  (cytosol)
   Genes: Pc20g01400 or Pc13g14370

6. stearoyl-CoA 9-desaturase (r0823), EC 1.14.19.1
   O2_O2 + NADH_C21H29N7O14P2 + stearoyl-[acp]_C18H35OSR => 2 H2O_H2O + NAD(+)_C21H27N7O14P2 + octadecenoyl-[acp]_C18H33OSR  (cytosol)
   Genes: Pc20g01400 or Pc13g14370

7. oleate delta-12 desaturase (r0825), EC 1.14.19.3
   O2_O2 + NADH_C21H29N7O14P2 + octadecenoyl-[acp]_C18H33OSR => 2 H2O_H2O + octadecadienoyl-[acp]_C18H31OSR + NAD(+)_C21H27N7O14P2  (cytosol)
   Genes: (Pc12g03490 or Pc13g13170) or Pc22g24730

8. stearoyl-CoA 15-desaturase (r0828), EC 1.14.19.-
   octadecadienoyl-[acp]_C18H31OSR + O2_O2 + NADH_C21H29N7O14P2 => 2 H2O_H2O + octadecatrienoyl-[acp]_C18H29OSR + NAD(+)_C21H27N7O14P2  (cytosol)
   Genes: Pc13g13170